Retn (MGI:MGI:1888506)
GO-CAM causal activity model. Organism: Mus musculus.

Other statements:
- Retn (located in extracellular region) [PMID 11209052]
- Retn (located in extracellular region) [PMID 17693256]